Cardiac mitochondrion model: Transport, extracellular
Organism: Homo sapiens
13 reactions.
The model file names no subsystems; reactions are grouped by the subsystem or pathway that their identifiers have in BiGG, VMH, KEGG or MetaCyc, so a group may be only a fragment of its pathway.

reaction | equation | compartment | EC | gene rule | PMID
CO2t: CO2 transporter via diffusion | CO2 [extracellular space] ⇌ CO2 [cytosol] | several | - | - | -
CYSt2r: L cysteine reversible transport via proton symport | cys-L(e) [extracellular space] + H+ [extracellular space] ⇌ cys-L(c) [cytosol] + H+ [cytosol] | several | - | - | -
GLCt1: Glucose transport  uniport | glc-D(e) [extracellular space] → glc-D(c) [cytosol] | several | - | - | -
GLYt2r: Glycine reversible transport via proton symport | Glycine [extracellular space] + H+ [extracellular space] ⇌ Glycine [cytosol] + H+ [cytosol] | several | - | - | -
H2Ot: H2O transport via diffusion | H2O [extracellular space] ⇌ H2O [cytosol] | several | - | - | -
HDCAt: Hexadecanoate  n C160  transport in via uniport | Hexadecanoate (n-C16:0) [extracellular space] → Hexadecanoate (n-C16:0) [cytosol] | several | - | - | -
Ht: Proton diffusion | H+ [cytosol] ⇌ H+ [extracellular space] | several | - | - | -
O2t: O2 transport  diffusion | O2 [extracellular space] ⇌ O2 [cytosol] | several | - | - | -
OCDCAt: Octadecanoate  n C180  transport in via uniport | Octadecanoate (n-C18:0) [extracellular space] → Octadecanoate (n-C18:0) [cytosol] | several | - | - | -
OCDCEAt: Octadecenoate  n C181  transport in via uniport | Octadecenoate (n-C18:1) [extracellular space] → Octadecenoate (n-C18:1) [cytosol] | several | - | - | -
OCDCYAt: Octadecynoate  n C182  transport in via uniport | Octadecadienoate n C182 C18H31O2 [extracellular space] → Octadecadienoate n C182 C18H31O2 [cytosol] | several | - | - | -
PIt2r: Phosphate reversible transport via symport | H+ [extracellular space] + Phosphate [extracellular space] ⇌ H+ [cytosol] + Phosphate [cytosol] | several | - | - | -
UREAt: Urea transport via facilitate diffusion | Urea CH4N2O [extracellular space] ⇌ Urea CH4N2O [cytosol] | several | - | - | -